# CDC37
Type: protein
Organism: Homo sapiens
Identifier: Q16543
Protein name: Hsp90 co-chaperone Cdc37

Curated causal relations that act on it:
1. CSNK2A1 (Casein kinase II subunit alpha) up-regulates the activity of CDC37 by phosphorylation at Ser13 (VWDHIEVsDDEDETH).
  Evidence (PMID 12930845; in vitro): Phosphorylation of serine 13 is required for the proper function of the Hsp90 co-chaperone, Cdc37.   In this report, we demonstrate that mammalian Cdc37 is phosphorylated on Ser13 in situ in rabbit reticulocyte lysate and in cultured K562 cells and that casein kinase II is capable of quantitatively phosphorylating recombinant Cdc37 at this site.
2. CSNK2A2 (Casein kinase II subunit alpha') up-regulates the activity of CDC37 by phosphorylation at Ser13 (VWDHIEVsDDEDETH).
  Evidence (PMID 12930845; in vitro): Phosphorylation of serine 13 is required for the proper function of the Hsp90 co-chaperone, Cdc37.   In this report, we demonstrate that mammalian Cdc37 is phosphorylated on Ser13 in situ in rabbit reticulocyte lysate and in cultured K562 cells and that casein kinase II is capable of quantitatively phosphorylating recombinant Cdc37 at this site.
3. PPP5C (Serine/threonine-protein phosphatase 5) down-regulates the activity of CDC37 by dephosphorylation at Ser13 (VWDHIEVsDDEDETH).
  Evidence (PMID 18922470; Homo sapiens): Activation of protein kinase clients by the Hsp90 system is mediated by the cochaperone protein Cdc37. Cdc37 requires phosphorylation at Ser13 PP5/Ppt1 regulates phosphorylation of Ser13-Cdc37 in vivo, directly affecting activation of protein kinase clients by Hsp90-Cdc37.
4. ULK1 (Serine/threonine-protein kinase ULK1) down-regulates the activity of CDC37 by phosphorylation at Ser339 (HMQRCIDsGLWVPNS).
  Evidence (PMID 28073914; Homo sapiens): Serine/Threonine Kinase Unc-51-like Kinase-1 (Ulk1) Phosphorylates the Co-chaperone Cell Division Cycle Protein 37 (Cdc37) and Thereby Disrupts the Stability of Cdc37 Client Proteins. Ulk1-mediated phosphorylation of Ser-339 in Cdc37 compromised the recruitment of client kinases to a complex comprising Cdc37 and heat shock protein 90 (Hsp90) but only modestly affected Cdc37 binding to Hsp90.